Defects within components of the ECM and the TGFB signaling pathway leading to various HCTD
Educational paper. Lut Van Laer, et al. Eur J Pediatr. 2013 Aug;172(8):997-1005. PMC3722447, F1

Defects within components of the ECM and the TGFβ signaling pathway leading to various HCTD. The defective components are indicated with a red cross and the respective diseases are listed in the vicinity of the relevant cross

Automatic matches of the figure's words to Homo sapiens gene names (unchecked): TGFBR2, TGFBR1, SMAD2, SMAD4, TF
